Pathway: D-alanine degradation
Organism: Stenotrophomonas maltophilia (strain R551-3)

Class: Amino-acid degradation

Sub-pathway: NH(3) and pyruvate from D-alanine
Step 1 of 1: D-amino acid dehydrogenase, gene dadA (Smal_0444), UniProt B4SIE4, EC 1.4.99.-
  a D-alpha-amino acid + A + H2O = a 2-oxocarboxylate + AH2 + NH4(+) [RHEA:18125]
  Cofactors: FAD
